Wipf1: innate immunity interactions
Curated in InnateDB. Organism: Mus musculus.

Syk physically interacts with Wipf1 (physical interaction). coimmunoprecipitation, mast cell, bone marrow, PMID 14757742
Was interacts with Wipf1 (physical association). two hybrid, PMID 15102471; anti bait coimmunoprecipitation, macrophage, bone marrow cell, PMID 22253930
Wipf1 interacts with Irf8 (physical association). chromatin immunoprecipitation array, macrophage, ascites, PMID 21731497